MNXR154363: Acyl-CoA oxidase (24:0)

Reaction: (2E)-tetracosenoyl-CoA (MNXM1094325) + FADH2 (MNXM1105762) = tetracosanoyl-CoA (MNXM1104012) + FAD (MNXM1364149)
Not balanced or not checked.
Compounds:
- (2E)-tetracosenoyl-CoA (MNXM1094325; biggM:ttc2coa)
- FADH2 (MNXM1105762; chebi:58307), C27H33N9O15P2, charge -2, SMILES CC1=CC2=C(C=C1C)N(C[C@H](O)[C@H](O)[C@H](O)COP(=O)([O-])OP(=O)([O-])OC[C@H]1O[C@@H](N3C=NC4=C3N=CN=C4N)[C@H](O)[C@@H]1O)C1=C(N2)C(=O)NC(=O)N1
- tetracosanoyl-CoA (MNXM1104012; chebi:65052), C45H78N7O17P3S, charge -4, SMILES CCCCCCCCCCCCCCCCCCCCCCCC(=O)SCCNC(=O)CCNC(=O)[C@H](O)C(C)(C)COP(=O)([O-])OP(=O)([O-])OC[C@H]1O[C@@H](N2C=NC3=C2N=CN=C3N)[C@H](O)[C@@H]1OP(=O)([O-])[O-]
- FAD (MNXM1364149; chebi:57692), C27H33N9O15P2, charge 0, SMILES CC1=CC2=C(C=C1C)N(C[C@H](O)[C@H](O)[C@H](O)COP(=O)(O)OP(=O)(O)OC[C@H]1O[C@@H](N3C=NC4=C3N=CN=C4N)[C@H](O)[C@@H]1O)C1=NC(=O)NC(=O)C1=N2

The same reaction in each source database:
- BiGG ACOAOX240_x (Acyl-CoA oxidase (24:0)): Flavin adenine dinucleotide reduced + (2E)-tetracosenoyl-CoA = Flavin adenine dinucleotide oxidized + Lignocericyl coenzyme A
